1-tuberculosinyladenosine biosynthesis

Organisms with evidence: Mycobacterium tuberculosis H37Rv
Source: MetaCyc
The source copy stores no step order; order and directions below are inferred from shared metabolites.

Identifier: PWY-5935
Pathway class: Secondary Metabolite Biosynthesis
Expected taxonomic range: Mycobacterium

Reaction steps:
1. geranylgeranyl diphosphate => tuberculosinyl diphosphate (EC 5.5.1.16; RXN-9457)
   enzyme: halimadienyl-diphosphate synthase [Mycobacterium tuberculosis], encoded by Rv3377c; activated by Mg2+ (allosteric)
2. tuberculosinyl diphosphate + adenosine + H+ => 1-tuberculosinyladenosine + diphosphate (EC 2.5.1.153; RXN-21420)
   enzyme: adenosine tuberculosinyltransferase, gene not recorded

Genes (1): Rv3377c
